PPIAP78 (Homo sapiens): relations recorded in Comparative Toxicogenomics Database

PPIAP78 is affected by butan-1-ol [PMID 29432896].